MNXR185945: reaction in the MetaNetX namespace

Reaction: 2 H(+) + 5-Phospho-terminated-DNAs + AMP = A-5-prime-PP-5-prime-DNA + H2O
Mass and charge balanced.
Compounds:
- H(+) (MNXM1; mnx:PROTON), H, charge 1, SMILES [H+]
- 5-Phospho-terminated-DNAs (MNXM488482; seedM:cpd22159), C5H7O9P2*2, charge -3, SMILES [*]OP(=O)([O-])O[C@H]1C[C@H]([*])O[C@@H]1COP(=O)([O-])[O-]
- AMP (MNXM728294; chebi:456215), C10H12N5O7P, charge -2, SMILES NC1=NC=NC2=C1N=CN2[C@@H]1O[C@H](COP(=O)([O-])[O-])[C@@H](O)[C@H]1O
- A-5-prime-PP-5-prime-DNA (MNXM744169; seedM:cpd36107), C15H19N5O15P3*2, charge -3, SMILES [*]OP(=O)([O-])O[C@H]1C[C@H]([*])O[C@@H]1COP(=O)([O-])OP(=O)([O-])OC[C@H]1O[C@@H](N2C=NC3=C(N)N=CN=C32)[C@H](O)[C@@H]1O
- H2O (WATER; mnx:WATER), H2O, charge 0, SMILES [H]O[H]

The same reaction in each source database:
- ModelSEED rxn44802: H2O + A-5-prime-PP-5-prime-DNA = AMP + 2 H+ + 5-Phospho-terminated-DNAs
